MNXR137277: Acetolactate synthase catalytic subunit, mitochondrial

Reaction: acetohydroxybutyrate (MNXM10551) + CO2 (MNXM13) = 2-oxobutanoate (MNXM159) + pyruvate (MNXM23)
Not balanced or not checked.

The same reaction in each source database:
- ModelSEED rxn13006 (Acetolactate synthase catalytic subunit, mitochondrial; Acetolactate synthase catalytic subunit; ILV2_1): Pyruvate + H+ + 2-Oxobutyrate = CO2 + acetohydroxybutyrate
